Text mining of the figure suggests these Homo sapiens genes: SOAT1, MTOR, PER2, CD4

Caption: SOAT1 (a lipid metabolism enzyme) activates the PI3K−Akt−mTOR signaling pathway, thereby promoting macrophage polarization toward the M2 phenotype; PER2 binds to HSP90 and inhibits the NF-κB signaling pathway, leading to decreased PD-L1 expression and thereby enhancing CD8+ T cell immune infiltration; overexpression of the PD-L1/PD-1 axis may increase glycolysis in CD4+ T cells, ultimately leading to lymph node metastasis
Paper: Immune-metabolic crosstalk in HNSCC: mechanisms and therapeutic opportunities. Xiyuan Qin, et al. Front Oncol. 2025;15(NA). PMC12119567, F4
Pathway figure: Immune-metabolic crosstalk in HNSCC: mechanisms and therapeutic opportunities
